MNXR205079: reaction in the MetaNetX namespace

Reaction: 1-phosphatidyl-1D-myo-inositol(1-) [side 1] = 1-phosphatidyl-1D-myo-inositol(1-) [side 2]
Mass and charge balanced. Transport between compartments.
Compounds:
- 1-phosphatidyl-1D-myo-inositol(1-) (MNXM1564054; vmhM:pail_hs), C11H16O13P*2, charge -1, SMILES [*]C(=O)OC[C@H](COP(=O)([O-])O[C@@H]1[C@H](O)[C@H](O)[C@@H](O)[C@H](O)[C@H]1O)OC([*])=O

The same reaction in each source database:
- VMH HMR_0467: 1-phosphatidyl-1D-myo-inositol(1-) [cytosol] => 1-phosphatidyl-1D-myo-inositol(1-) [endoplasmic reticulum]
- VMH HMR_5250: 1-phosphatidyl-1D-myo-inositol(1-) [lysosome] => 1-phosphatidyl-1D-myo-inositol(1-) [endoplasmic reticulum]
- VMH HMR_6577: 1-phosphatidyl-1D-myo-inositol(1-) [cytosol] => 1-phosphatidyl-1D-myo-inositol(1-) [Golgi]
- VMH PAIL_HStn: 1-phosphatidyl-1D-myo-inositol(1-) [cytosol] => 1-phosphatidyl-1D-myo-inositol(1-) [nucleus]
- VMH PAIL_hs_SECt: 1-phosphatidyl-1D-myo-inositol(1-) [cytosol] => 1-phosphatidyl-1D-myo-inositol(1-) [extracellular]
- VMH PAIL_hs_t1e: 1-phosphatidyl-1D-myo-inositol(1-) [extracellular] => 1-phosphatidyl-1D-myo-inositol(1-) [cytosol]
